# Spanin Superfamily (Transporter Classification Database)

Spanins are phage proteins that allow the final step of transport of proteins (i.e., endolysins) and small molecules together with holins across the bacterial cell membrane.
1.M.1 - The Rz/Rz1 Spanin1 (Rz(1)) Family
1.M.2 - The Spanin2 (Spanin2) Family
1.M.3 - The Spanin3 (Spanin3) Family
1.M.6 - The Caulobacter Phage Putative Spanin 6 (Spanin6) Family
1.M.7 - The Phage Mu Spanin (Spanin7) Family
1.M.13 - The Putative Phage Spanin 13 (Spanin13) Family
1.M.17 - The Salmonella Phage Siskin Spaniin (SPSS) Family